zgc:153115 (ZFIN:ZDB-GENE-061013-418)
Organism: Danio rerio
Type: Gene Ontology causal activity model

Annotated activities:
- zgc:153115 acts causally upstream of or within endocrine pancreas development [mutant phenotype: PMID 26963759]